Organism: Homo sapiens

Regulation collected from pathway and interaction resources:
CDK1 (Cyclin-dependent kinase 1) inhibits [this gene product] [PhosphoSite, SIGNOR; PMID 26549230]
Phosphorylation at Ser440 by CDK1 [PhosphoSite]
Phosphorylation at Ser451 by CDK1 [PhosphoSite]
Phosphorylation at Ser470 by CDK1 [PhosphoSite]
Phosphorylation at Ser477 by CDK1 [PhosphoSite]
Phosphorylation at Ser571 by CDK1 [PhosphoSite]
Phosphorylation at Ser577 by CDK1 [PhosphoSite]
Phosphorylation at Ser767 by CDK1 [PhosphoSite]

Intercellular roles and location: intracellular

Target: NCKAP5L
Identifier: Q9HCH0
Protein name: Nck-associated protein 5-like